The Staphylococcus aureus Putative Quorum Sensing Peptide Exporter, AgrB (AgrB) Family (TC 9.B.46)

Transporter Classification Database family. Class 9: Incompletely Characterized Transport Systems; subclass 9.B: Putative transport proteins. 1 transport systems.

9.B.46.1.1  Putative quorum sensing peptide (AIP) exporterLow G+C Gram-positive bacteriaAgrB of Staphylococcus aureus
Substrates: peptide
Protein: agrB (Q8NVK5) - Accessory gene regulator protein B - Staphylococcus aureus (strain MW2) - 5 TMS - Cell membrane / Multi-pass membrane protein
PMIDs: 12044378
Pfam: PF04647